Caption: Full length Notch is a translated and subsequently cleaved by a furin like convertase in the trans-Golgi network to create the mature, non-covalently bound, heterodimer present at the cell surface. When the extracellular potion of the heterodimeric receptor interacts with a ligand an initial proteolytic cleavage, mediated by TNFα Converting Enxyme (TACE), occurs. This initial cleavage event is followed by a second cleavage mediated by the Y-Secretase complex. These sequential cleavage events free Notch Intracellular Domain (NICD) to translocate to the nucleus. NICD is capable of removing the co-repressor complex (CoR) from the Centromere binding factor-1 - suppressor of Hairless - Lag (CSL) complex, replacing it with a co-Activating complex (CoA). Thus NICD turns the CSL element from a repressor to an activator. Downstream targets of this pathway include Hairy Enhancer of Split 1 and Achaete Scute Complex-Like 1. NICD is subsequently phosphorylated, ubiquitinylated and degraded, reverting CSL back to a repressing element.
Paper: Notch in the development of thyroid C-cells and the treatment of medullary thyroid cancer. Mackenzie Cook, et al. Am J Transl Res. 2010;2(1):119-125. PMC2826828, F1
Pathway figure: Full length Notch is a translated and subsequently cleaved by a furin like convertase in the trans-Golgi network to create the mature, non-covalently bound, heterodimer present at the cell surface
